MNXR154790: Metabolism (Formation/Degradation) of AspGluPro

Reaction: L-proline + L-aspartate + L-glutamate = Aspartyl-Glutamyl-Proline + 2 H2O
Mass and charge balanced.
Compounds:
- L-proline (MNXM114; chebi:60039), C5H9NO2, charge 0, SMILES O=C([O-])[C@@H]1CCC[NH2+]1
- L-aspartate (MNXM1364497; chebi:29991), C4H6NO4, charge -1, SMILES [NH3+][C@@H](CC(=O)[O-])C(=O)[O-]
- L-glutamate (MNXM741173; chebi:29985), C5H8NO4, charge -1, SMILES [NH3+][C@@H](CCC(=O)[O-])C(=O)[O-]
- Aspartyl-Glutamyl-Proline (MNXM744649; biggM:aspglupro), C14H19N3O8, charge -2, SMILES N[C@H](CC(=O)[O-])C(=O)NC(CCC(=O)[O-])C(=O)N1CCCC1C(=O)O
- H2O (WATER; mnx:WATER), H2O, charge 0, SMILES [H]O[H]

The same reaction in each source database:
- BiGG ASPGLUPROr (Metabolism (Formation/Degradation) of AspGluPro): L-Aspartate + L-Glutamate + L-Proline = 2 H2O H2O + Aspartyl-Glutamyl-Proline
- VMH ASPGLUPROr: 2 Water + Aspartyl-Glutamyl-Proline => L-glutamate + L-aspartate + L-proline
